A compound

Properties:
* Formula: C32H43NO5
* Exact mass: 521.3141
* Mol weight: 521.69

Reactions:
* Terpendole I + Dimethylallyl diphosphate <=> this compound + Diphosphate (R10380, EC 2.5.1.-)
* this compound + NADPH + Oxygen + H+ <=> Terpendole C + NADP+ + 2 H2O (R10381, EC 1.14.21.-)
* this compound + 2 Dimethylallyl diphosphate <=> 20,21-Diprenylterpendole J + 2 Diphosphate (R10384)

Pathways:
* Indole diterpene alkaloid biosynthesis (map00403)
* Biosynthesis of secondary metabolites (map01110)

Name of this compound: Terpendole J
KEGG compound C20545

Cross-references:
* PubChem: 172232285
